Ortholog: heterodisulfide reductase subunit C1
KEGG ortholog K22482
Symbol: hdrC1
EC: 1.8.7.3

[Reactions catalysed]
Coenzyme B + Coenzyme M + 2 Oxidized ferredoxin <=> Coenzyme M 7-mercaptoheptanoylthreonine-phosphate heterodisulfide + 2 Reduced ferredoxin + 2 H+ (R11931)

[Pathways]
Methane metabolism (map00680)
Metabolic pathways (map01100)
Microbial metabolism in diverse environments (map01120)
Carbon metabolism (map01200)

[Modules]
Methanogenesis, methanol => methane (M00356)
Methanogenesis, acetate => methane (M00357)
Methanogenesis, methylamine/dimethylamine/trimethylamine => methane (M00563)
Methanogenesis, CO2 => methane (M00567)

[Functional classification]
Enzymes > 1. Oxidoreductases > 1.8  Acting on a sulfur group of donors > 1.8.7  With an iron-sulfur protein as acceptor > 1.8.7.3  ferredoxin:CoB-CoM heterodisulfide reductase

[Cross-references]
COG: COG1150

[References]
Buan NR and Metcalf WW. Methanogenesis by Methanosarcina acetivorans involves two structurally and functionally distinct classes of heterodisulfide reductase. Mol Microbiol 75:843-53 (2010) doi:10.1111/j.1365-2958.2009.06990.x
